Relations of Homo sapiens FLRT2 in Comparative Toxicogenomics Database, through Pathway Commons
This database curates links between chemicals and genes. Its gene-to-gene pairs are inferred by rule, often only because both genes are linked to the same chemical, so the cited papers may not show a direct effect.

FLRT2 has its expression controlled by INS [PMID 28628672]; NOG [PMID 27188386]; TGFB1 [PMID 30165855].
FLRT2 is affected by (+)-catechin [PMID 24763279]; (-)-epigallocatechin 3-gallate [PMID 22079256]; 17beta-estradiol [PMID 14699072, 17404688, 30165855]; 3-isobutyl-1-methyl-7H-xanthine [PMID 28628672]; 4,4'-sulfonyldiphenol [PMID 28628672]; Aflatoxin B2 alpha [PMID 30157460]; CGP 52608 [PMID 28238834]; N-Nitrosopyrrolidine [PMID 32234424]; N-methyl-4-phenylpyridinium [PMID 24810058]; Nicotine [PMID 23825647]; O-methyleugenol [PMID 32234424]; Resveratrol [PMID 23557933]; aflatoxin B1 [PMID 27153756, 30157460, 32234424]; arsenite(3-) [PMID 23974009]; benzo[a]pyrene [PMID 20064835, 27901495, 32234424, 32417428]; bisphenol A [PMID 28628672, 29097150, 29275510, 30816183, 30951980, 31601247 and 2 more]; caffeic acid [PMID 19442820]; carbamazepine [PMID 25979313]; cisplatin [PMID 27392435]; crocidolite asbestos [PMID 29523930]; cyclosporin A [PMID 27989131]; cytarabine [PMID 21198554]; dexamethasone [PMID 28628672]; dorsomorphin [PMID 27188386]; entinostat [PMID 26272509, 27188386].
FLRT2 is affected by fonofos [PMID 22847954]; formaldehyde [PMID 27664576]; fulvestrant [PMID 31601247]; indometacin [PMID 28628672]; methylmercury chloride [PMID 28001369]; mifepristone [PMID 17584828]; nickel dichloride [PMID 17312168]; panobinostat [PMID 26272509, 27188386]; paracetamol [PMID 29067470]; parathion [PMID 22847954]; phenylmercury acetate [PMID 26272509, 27188386]; phenytoin [PMID 14741686]; polychlorobiphenyl [PMID 21334430]; potassium chromate [PMID 22079256]; progesterone [PMID 17404688]; rotenone [PMID 29955902]; silicon dioxide [PMID 25895662]; terbufos [PMID 22847954]; testosterone enanthate [PMID 17440010]; thapsigargin [PMID 19442820]; titanium dioxide [PMID 19695317]; torcetrapib [PMID 23228038]; trichostatin A [PMID 24935251, 26272509, 27188386]; urethane [PMID 28818685]; valproic acid [PMID 23179753, 24383497, 24935251, 26272509, 27188386, 28001369 and 1 more].
FLRT2 is in a complex with RORA.